# L-Tyrosyl-tRNA(Tyr) <=> [Thyroglobulin]-L-tyrosine
KEGG reaction R08519

Equation
L-Tyrosyl-tRNA(Tyr) <=> [Thyroglobulin]-L-tyrosine

Compounds
  L-Tyrosyl-tRNA(Tyr) (C02839, C24H30N6O12PR(C5H8O6PR)n)
  [Thyroglobulin]-L-tyrosine (C16733, C10H10N2O3R2)

Comment
  Thyroglobulin synthesis (ribosome)
  incomplete reaction
